Reaction: UDP + Delphinidin 3-O-sophoroside + H(+) = UDP-alpha-D-glucose + Mirtillin
Mass and charge balanced.
Compounds:
- UDP (MNXM1102128; chebi:58223), C9H11N2O12P2, charge -3, SMILES O=C1C=CN([C@@H]2O[C@H](COP(=O)([O-])OP(=O)([O-])[O-])[C@@H](O)[C@H]2O)C(=O)N1
- Delphinidin 3-O-sophoroside (MNXM1368932; seedM:cpd15023), C27H30O17, charge 0, SMILES O=C1C=C(O)C=C2OC(C3=CC(O)=C(O)C(O)=C3)=C(O[C@@H]3O[C@H](CO)[C@@H](O)[C@H](O)[C@H]3O[C@@H]3O[C@H](CO)[C@@H](O)[C@H](O)[C@H]3O)C=C12
- H(+) (MNXM1; mnx:PROTON), H, charge 1, SMILES [H+]
- UDP-alpha-D-glucose (MNXM1364019; chebi:58885), C15H22N2O17P2, charge -2, SMILES O=C1C=CN([C@@H]2O[C@H](COP(=O)([O-])OP(=O)([O-])O[C@H]3O[C@H](CO)[C@@H](O)[C@H](O)[C@H]3O)[C@@H](O)[C@H]2O)C(=O)N1
- Mirtillin (MNXM1368205; seedM:cpd08920), C21H20O12, charge 0, SMILES O=C1C=C(O)C=C2OC(C3=CC(O)=C(O)C(O)=C3)=C(O[C@@H]3O[C@H](CO)[C@@H](O)[C@H](O)[C@H]3O)C=C12

The same reaction in each source database:
- ModelSEED: UDP-glucose + Mirtillin = UDP + Delphinidin 3-O-sophoroside
- ModelSEED: Mirtillin + UDP-GLUCOSE = UDP + Delphinidin 3-O-sophoroside

Names: R07879; UDP-alpha-D-glucose:delphinidin-3-O-glucoside 2''-O-glucosyltransferase; RXN-8178.c
EC numbers: 2.4.1.-
Source identifiers: ModelSEED rxn07669, ModelSEED rxn24666
MetaNetX MNXR198248
